MNXR168969: caffeoyl-CoA reductase

Reaction: 2 oxidized [2Fe-2S]-[ferredoxin] (MNXM1089881) + 2 NADH (MNXM10) + (E)-caffeoyl-CoA (MNXM1369521) = 2 reduced [2Fe-2S]-[ferredoxin] (MNXM1089882) + hydrocaffeoyl-CoA (MNXM146400) + 2 NAD(+) (MNXM8)
Not balanced or not checked.
EC numbers: 1.3.1.108 (caffeoyl-CoA reductase)

The same reaction in each source database:
- Rhea 46956: hydrocaffeoyl-CoA + 2 reduced [2Fe-2S]-[ferredoxin] + 2 NAD(+) = (E)-caffeoyl-CoA + 2 oxidized [2Fe-2S]-[ferredoxin] + 2 NADH
